EC 1.14.15.38: N,N-dimethyl phenylurea N-demethylase

Reaction catalysed:
- a 1,1-dimethyl-3-phenylurea + 2 reduced [2Fe-2S]-[ferredoxin] + O2 + 2 H(+) = a 1-methyl-3-phenylurea + formaldehyde + 2 oxidized [2Fe-2S]-[ferredoxin] + H2O
Comments:
- The enzyme, found in members of the Sphingobium genus, initiates the degradation of N,N-dimethyl-phenylurea herbicides by mono-N-demethylation.
- The catalytic unit contains a Rieske [2Fe-2S] iron-sulfur cluster, and catalyzes the monooxygenation of a methyl group.
- The resulting N-methoxyl group is unstable and decomposes spontaneously to form formaldehyde.
- The enzyme associates with additional proteins (a reductase and a [3Fe-4S] type ferredoxin) that are involved in the transfer of electrons from NAD(P)H to the active site.
Class: Oxidoreductases (EC 1.-.-.-) > Acting on paired donors, with incorporation or reduction of molecular oxygen. The oxygen incorporated need not be derived from O2 (EC 1.14.-.-) > With reduced iron-sulfur protein as one donor, and incorporation of one atom of oxygen (EC 1.14.15.-)
Rhea reactions: a 1,1-dimethyl-3-phenylurea + 2 reduced [2Fe-2S]-[ferredoxin] + O2 + 2 H(+) = a 1-methyl-3-phenylurea + formaldehyde + 2 oxidized [2Fe-2S]-[ferredoxin] + H2O (RHEA:65768)
Cofactors recorded on its proteins: [2Fe-2S] cluster (1), Fe cation (1)
Pathways recorded on its proteins:
- Xenobiotic degradation (2)

Swiss-Prot proteins (2 in 1 organisms):
- Sphingobium sp. (strain YBL2): pdmA (S5RR11), pdmB (S5SC42)
